Pathway figure: MAPK pathway in BRAF-mutant melanoma
Paper: A convergence-based framework for cancer drug resistance. David J. Konieczkowski, et al. Cancer Cell. ;33(5):801-815. PMC5957297, F3
Possible Homo sapiens genes, matched automatically to the figure's text: HGF, EGFR, NRAS, BRAF, MITF, AR

Caption: Pathway reactivation confers drug resistance by re-engaging index effectors downstream of the drug target, thereby maintaining the original oncogenic signaling output. In BRAF-mutant melanoma, MAPK pathway inhibitors target BRAF and its index effectors in the MAPK pathway. Pathway reactivation mechanisms include target alterations (e.g., amplification or alternate splicing), which render BRAF insensitive to drug inhibition, as well as recruitment of upstream, parallel, and downstream effectors, which re-activate index effectors in a BRAF-independent fashion. These mechanisms reactivate the index MAPK pathway effectors downstream of BRAF, conferring resistance to BRAF inhibition.In prostate cancer, oncogenic signaling through the androgen receptor (AR) is targeted by androgen-deprivation therapy and anti-androgen therapy. Resistance to AR-directed therapy can be mediated by pathway reactivation mechanisms including target alterations, which render AR itself resistant to drug inhibition, and recruitment of upstream effectors (non-gonadal androgens or alternate AR ligands), which reactivate drug-inhibited signaling through AR. In either case, the index oncogenic signaling downstream of AR is re-activated, conferring drug resistance.
